Class_E;SCAR
Organism: Homo sapiens
Source: Surfaceome, subclasses

Members (25):
ASGR1, ASGR2, CD248, CD69, CLEC12A, CLEC12B, CLEC17A, CLEC1A, CLEC1B, CLEC2D, CLEC4G, CLEC4M, CLEC5A, CLEC7A, CLEC9A, DGCR2, KLRB1, KLRC1, KLRC2, KLRC3, KLRF1, KLRG1, KLRK1, LAYN, OLR1